Abetimus sodium (USAN)
KEGG drug D03204

## Properties
Formula: C1632H1944N610O970P156S4. 156Na
Exact mass: 54146.3534
Mol weight: 54170.98

## Efficacy
Immunosuppressant

## Interactions
Drug interaction

## Classification
Anatomical Therapeutic Chemical (ATC) classification > L ANTINEOPLASTIC AND IMMUNOMODULATING AGENTS > L04 IMMUNOSUPPRESSANTS > L04A IMMUNOSUPPRESSANTS > L04AA Selective immunosuppressants > L04AA22 Abetimus

## Comment
Toleragen
ATC code: L04AA22

## Cross-references
CAS: 169147-32-4
PubChem: 17397358
